Isopentenyl diphosphate biosynthesis via DXP pathway in Clostridium acetobutylicum (strain ATCC 824 / DSM 792 / JCM 1419 / IAM 19013 / LMG 5710 / NBRC 13948 / NRRL B-527 / VKM B-1787 / 2291 / W)

Class: Isoprenoid biosynthesis

Sub-pathway: isopentenyl diphosphate from 1-deoxy-D-xylulose 5-phosphate
Step 1 of 6: 1-deoxy-D-xylulose 5-phosphate reductoisomerase, gene dxr (CA_C1795), UniProt Q97I58, EC 1.1.1.267
  1-deoxy-D-xylulose 5-phosphate + NADPH + H(+) => 2-C-methyl-D-erythritol 4-phosphate + NADP(+) [RHEA:13717]
  Cofactors: Mg(2+), Mn(2+)
  Evidence for the pathway: by sequence model
Step 2 of 6: 2-C-methyl-D-erythritol 4-phosphate cytidylyltransferase, gene ispD (CA_C3184), UniProt Q97EC9, EC 2.7.7.60
  2-C-methyl-D-erythritol 4-phosphate + CTP + H(+) = 4-CDP-2-C-methyl-D-erythritol + diphosphate [RHEA:13429]
  Function: Catalyzes the formation of 4-diphosphocytidyl-2-C-methyl-D-erythritol from CTP and 2-C-methyl-D-erythritol 4-phosphate (MEP).
  Evidence for the pathway: by sequence model
Step 3 of 6: 4-diphosphocytidyl-2-C-methyl-D-erythritol kinase, gene ispE (CA_C2902), UniProt Q97F51, EC 2.7.1.148
  4-CDP-2-C-methyl-D-erythritol + ATP = 4-CDP-2-C-methyl-D-erythritol 2-phosphate + ADP + H(+) [RHEA:18437]
  Evidence for the pathway: by sequence model
Step 4 of 6: 2-C-methyl-D-erythritol 2,4-cyclodiphosphate synthase, gene ispF (CA_C0434), UniProt Q97LX0, EC 4.6.1.12
  4-CDP-2-C-methyl-D-erythritol 2-phosphate = 2-C-methyl-D-erythritol 2,4-cyclic diphosphate + CMP [RHEA:23864]
  Cofactors: a divalent metal cation
  Function: Involved in the biosynthesis of isopentenyl diphosphate (IPP) and dimethylallyl diphosphate (DMAPP), two major building blocks of isoprenoid compounds. Catalyzes the conversion of 4-diphosphocytidyl-2-C-methyl-D-erythritol 2-phosphate (CDP-ME2P) to 2-C-methyl-D-erythritol 2,4-cyclodiphosphate (ME-CPP) with a corresponding release of cytidine 5-monophosphate (CMP).
  Evidence for the pathway: by sequence model
Step 5 of 6: 4-hydroxy-3-methylbut-2-en-1-yl diphosphate synthase (flavodoxin), gene ispG (CA_C1797), UniProt Q97I56, EC 1.17.7.3
  (2E)-4-hydroxy-3-methylbut-2-enyl diphosphate + oxidized [flavodoxin] + H2O + 2 H(+) = 2-C-methyl-D-erythritol 2,4-cyclic diphosphate + reduced [flavodoxin] [RHEA:43604]
  Cofactors: [4Fe-4S] cluster
  Function: Converts 2C-methyl-D-erythritol 2,4-cyclodiphosphate (ME-2,4cPP) into 1-hydroxy-2-methyl-2-(E)-butenyl 4-diphosphate.
  Evidence for the pathway: by sequence model
Step 6 of 6: 4-hydroxy-3-methylbut-2-enyl diphosphate reductase, gene ispH (CA_C1847), UniProt Q97I09, EC 1.17.7.4
  isopentenyl diphosphate + 2 oxidized [2Fe-2S]-[ferredoxin] + H2O = (2E)-4-hydroxy-3-methylbut-2-enyl diphosphate + 2 reduced [2Fe-2S]-[ferredoxin] + 2 H(+) [RHEA:24488]
  dimethylallyl diphosphate + 2 oxidized [2Fe-2S]-[ferredoxin] + H2O = (2E)-4-hydroxy-3-methylbut-2-enyl diphosphate + 2 reduced [2Fe-2S]-[ferredoxin] + 2 H(+) [RHEA:24825]
  Cofactors: [4Fe-4S] cluster
  Evidence for the pathway: by sequence model
